Oxiracetam (INN)
KEGG drug D07346

Properties:
- Formula: C6H10N2O3
- Exact mass: 158.0691
- Mol weight: 158.16

Efficacy:
- Nootropic

Class:
- Neuropsychiatric agent
- DG01969  Racetam derivative, nootropic

Classification:
- Anatomical Therapeutic Chemical (ATC) classification > N NERVOUS SYSTEM > N06 PSYCHOANALEPTICS > N06B PSYCHOSTIMULANTS, AGENTS USED FOR ADHD AND NOOTROPICS > N06BX Other psychostimulants and nootropics > N06BX07 Oxiracetam
- Drug groups > Neuropsychiatric agent > DG01969  Racetam derivative, nootropic

Comment:
- ATC code: N06BX07

Cross-references:
- CAS: 62613-82-5
- PubChem: 51091683
- LigandBox: D07346
- J-GLOBAL: J19.582K
